Organism: Homo sapiens
Source: CORUM
Purification: anti tag coimmunoprecipitation
Reference: PMID 12930902

Subunits (7):
- CHTF18 (chromosome transmission fidelity factor 18): Chromosome transmission fidelity protein 18 homolog
- CHTF8 (chromosome transmission fidelity factor 8): Chromosome transmission fidelity protein 8 homolog
- DSCC1 (DNA replication and sister chromatid cohesion 1): Sister chromatid cohesion protein DCC1
- RFC2 (replication factor C subunit 2): Replication factor C subunit 2
- RFC3 (replication factor C subunit 3): Replication factor C subunit 3
- RFC4 (replication factor C subunit 4): Replication factor C subunit 4
- RFC5 (replication factor C subunit 5): Replication factor C subunit 5

Complex: CTF18-cohesion-RFC complex
CTF18-RFC complex interacts with PCNA homotrimer in the pressence of ATP and loads PCNA onto primed and gapped circular DNA, but not onto nicked or single-stranded circular DNA.
Synonyms: CTF18-RFC complex
Functions: DNA binding; nucleus; DNA replication; chromosome segregation; chromosome organization
